Protein ubiquitination in Mus musculus (Mouse) (part 6 of 12)

Class: Protein modification

Member: E3 ubiquitin-protein ligase MARCHF11, gene Marchf11, UniProt Q8CBH7, EC 2.3.2.27
  S-ubiquitinyl-[E2 ubiquitin-conjugating enzyme]-L-cysteine + [acceptor protein]-L-lysine = [E2 ubiquitin-conjugating enzyme]-L-cysteine + N(6)-ubiquitinyl-[acceptor protein]-L-lysine.
  Location: Cytoplasmic vesicle membrane; Multi-pass membrane protein
Member: E3 ubiquitin-protein ligase MARCHF2, gene Marchf2, UniProt Q99M02, EC 2.3.2.27
  S-ubiquitinyl-[E2 ubiquitin-conjugating enzyme]-L-cysteine + [acceptor protein]-L-lysine = [E2 ubiquitin-conjugating enzyme]-L-cysteine + N(6)-ubiquitinyl-[acceptor protein]-L-lysine. PMID:32935379
  Location: Endoplasmic reticulum membrane; Multi-pass membrane protein. Lysosome membrane; Multi-pass membrane protein. Endosome membrane; Multi-pass membrane protein. Golgi apparatus membrane; Multi-pass membrane protein. Cytoplasm. Cell membrane; Multi-pass membrane protein
  Evidence for the pathway: experimental (PMID:32935379)
Member: E3 ubiquitin-protein ligase MARCHF3, gene Marchf3, UniProt Q8BRX9, EC 2.3.2.27
  S-ubiquitinyl-[E2 ubiquitin-conjugating enzyme]-L-cysteine + [acceptor protein]-L-lysine = [E2 ubiquitin-conjugating enzyme]-L-cysteine + N(6)-ubiquitinyl-[acceptor protein]-L-lysine.
  Location: Cytoplasmic vesicle membrane; Multi-pass membrane protein. Early endosome membrane; Multi-pass membrane protein
Member: E3 ubiquitin-protein ligase MARCHF4, gene Marchf4, UniProt Q80TE3, EC 2.3.2.27
  S-ubiquitinyl-[E2 ubiquitin-conjugating enzyme]-L-cysteine + [acceptor protein]-L-lysine = [E2 ubiquitin-conjugating enzyme]-L-cysteine + N(6)-ubiquitinyl-[acceptor protein]-L-lysine.
  Location: Golgi apparatus membrane; Multi-pass membrane protein
Member: E3 ubiquitin-protein ligase MARCHF5, gene Marchf5, UniProt Q3KNM2, EC 2.3.2.27
  S-ubiquitinyl-[E2 ubiquitin-conjugating enzyme]-L-cysteine + [acceptor protein]-L-lysine = [E2 ubiquitin-conjugating enzyme]-L-cysteine + N(6)-ubiquitinyl-[acceptor protein]-L-lysine.
  Location: Mitochondrion outer membrane; Multi-pass membrane protein. Endoplasmic reticulum membrane; Multi-pass membrane protein
  Function: Mitochondrial E3 ubiquitin-protein ligase that plays a crucial role in the control of mitochondrial morphology by acting as a positive regulator of mitochondrial fission and as an important regulator of immune response. Plays a crucial role in maintaining mitochondrial homeostasis by regulating the dynamics of mitochondria through the ubiquitination of key proteins involved in fission and fusion such as FIS1, DNM1L and MFN1 (By similarity). Acts as a critical determinant of mitotic apoptosis through both MCL1-dependent and -independent pathways (PubMed:36329234). Turns off persistent immune signaling by degrading oligomeric complexes of retinoic acid-inducible gene I/DDX58 and mitochondrial antiviral-signaling protein/MAVS formed upon RNA virus infection. Promotes STING-mediated type-I interferon production via 'Lys-63'-linked ubiquitination of STING1 thereby preserving its activity and preventing the formation of inactive STING1 polymers. Plays also an essential role in the formation of PEX3-containing vesicles in the de novo biogenesis of peroxisomes from mitochondria. Acts as a regulator of NLRP3 inflammasome activation on the mitochondria by mediating the 'Lys-27'-linked polyubiquitination of NLRP3, positively regulating the NLRP3-NEK7 complex formation and NLRP3 oligomerization (PubMed:37575012).
Member: E3 ubiquitin-protein ligase MARCHF6, gene Marchf6, UniProt Q6ZQ89, EC 2.3.2.27
  S-ubiquitinyl-[E2 ubiquitin-conjugating enzyme]-L-cysteine + [acceptor protein]-L-lysine = [E2 ubiquitin-conjugating enzyme]-L-cysteine + N(6)-ubiquitinyl-[acceptor protein]-L-lysine.
  Location: Endoplasmic reticulum membrane; Multi-pass membrane protein
  Function: Endoplasmic reticulum membrane-associated E3 ubiquitin ligase that plays a critical role in mitigating endoplasmic reticulum stress, the regulation of cholesterol and lipid homeostasis, and ferroptosis. Acts as a pivotal component of both the Ac/N-degron pathway (targeting the N-terminal acetyl group of substrates) and the ER-associated protein degradation-cytosol (ERAD-C) pathway (targeting misfolded substrates). For instance, mediates the degradation of Ac/N-degron-bearing proteins such as the G protein regulator RGS2 and the lipid droplet protein PLIN2 (By similarity). Suppresses endoplasmic reticulum stress and ferroptosis through cytosolic POMC degradation (By similarity). Prevents ferroptosis by acting as a NADPH sensor during lipid peroxidation through its C-terminal regulatory region. Facilitates also the degradation of selected endoplasmic reticulum proteins by associating with signal peptide peptidase for the turnover of endogenous tail-anchored proteins. Promotes ubiquitination of DIO2, leading to its degradation. By ubiquitinating and thereby modulating the stability of many proteins of the cholesterol pathway including SQLE, CYP51A1, CYP11A1 and HMGCR, acts as a crucial post-translational regulator of cholesterol synthesis (By similarity).
  Evidence for the pathway: by similarity
Member: E3 ubiquitin-protein ligase MARCHF7, gene Marchf7, UniProt Q9WV66, EC 2.3.2.27
  S-ubiquitinyl-[E2 ubiquitin-conjugating enzyme]-L-cysteine + [acceptor protein]-L-lysine = [E2 ubiquitin-conjugating enzyme]-L-cysteine + N(6)-ubiquitinyl-[acceptor protein]-L-lysine.
  Location: Cytoplasm
  Function: E3 ubiquitin-protein ligase which may specifically enhance the E2 activity of HIP2. E3 ubiquitin ligases accept ubiquitin from an E2 ubiquitin-conjugating enzyme in the form of a thioester and then directly transfer the ubiquitin to targeted substrates (By similarity). May be involved in T-cell proliferation by regulating LIF secretion (By similarity). May play a role in lysosome homeostasis. Promotes 'Lys-6', 'Lys-11' and 'Lys-63'-linked mixed polyubiquitination on ATG14 leading to the inhibition of autophagy by impairing the interaction between ATG14 and STX7. Participates in the dopamine-mediated negative regulation of the NLRP3 inflammasome by promoting its ubiquitination and subsequent degradation (By similarity).
Member: E3 ubiquitin-protein ligase MARCHF8, gene Marchf8, UniProt Q9DBD2, EC 2.3.2.27
  S-ubiquitinyl-[E2 ubiquitin-conjugating enzyme]-L-cysteine + [acceptor protein]-L-lysine = [E2 ubiquitin-conjugating enzyme]-L-cysteine + N(6)-ubiquitinyl-[acceptor protein]-L-lysine.
  Location: Golgi apparatus membrane. Endoplasmic reticulum membrane. Cytoplasmic vesicle membrane; Multi-pass membrane protein. Lysosome membrane; Multi-pass membrane protein. Early endosome membrane; Multi-pass membrane protein
  Evidence for the pathway: by similarity
Member: E3 ubiquitin-protein ligase MARCHF9, gene Marchf9, UniProt Q3TZ87, EC 2.3.2.27
  S-ubiquitinyl-[E2 ubiquitin-conjugating enzyme]-L-cysteine + [acceptor protein]-L-lysine = [E2 ubiquitin-conjugating enzyme]-L-cysteine + N(6)-ubiquitinyl-[acceptor protein]-L-lysine.
  Location: Golgi apparatus membrane; Multi-pass membrane protein. Lysosome membrane; Multi-pass membrane protein
Member: Mediator of RNA polymerase II transcription subunit 8, gene Med8, UniProt Q9D7W5
  Location: Nucleus
  Function: Component of the Mediator complex, a coactivator involved in the regulated transcription of nearly all RNA polymerase II-dependent genes. Mediator functions as a bridge to convey information from gene-specific regulatory proteins to the basal RNA polymerase II transcription machinery. Mediator is recruited to promoters by direct interactions with regulatory proteins and serves as a scaffold for the assembly of a functional pre-initiation complex with RNA polymerase II and the general transcription factors. May play a role as a target recruitment subunit in E3 ubiquitin-protein ligase complexes and thus in ubiquitination and subsequent proteasomal degradation of target proteins (By similarity).
Member: Multiple epidermal growth factor-like domains protein 8, gene Megf8, UniProt P60882
  Location: Cell membrane; Single-pass type I membrane protein
  Function: Substrate-recognition component of the MMM ubiquitin ligase complex, a multiprotein complex that acts as a negative regulator of smoothened signaling pathway by mediating the ubiquitination and degradation of smoothened (SMO) in primary cilia (PubMed:29290584, PubMed:32966817, PubMed:34486668, PubMed:42190653). Within the MMM complex, MEGF8 both recognizes SMO and recruits the cytoplasmic E3 ubiquitin ligase MGRN1 (By similarity).
  Evidence for the pathway: by similarity
Member: E3 ubiquitin-protein ligase MGRN1, gene Mgrn1, UniProt Q9D074, EC 2.3.2.27
  S-ubiquitinyl-[E2 ubiquitin-conjugating enzyme]-L-cysteine + [acceptor protein]-L-lysine = [E2 ubiquitin-conjugating enzyme]-L-cysteine + N(6)-ubiquitinyl-[acceptor protein]-L-lysine. PMID:32966817, PMID:41178558
  Location: Cytoplasm, cytosol. Cell membrane; Peripheral membrane protein. Nucleus. Early endosome. [Isoform 1]: Cytoplasm. Cell membrane. [Isoform 5]: Cytoplasm. Nucleus
  Evidence for the pathway: experimental (PMID:32966817, PMID:41178558)
Member: E3 ubiquitin-protein ligase MIB1, gene Mib1, UniProt Q80SY4, EC 2.3.2.27
  S-ubiquitinyl-[E2 ubiquitin-conjugating enzyme]-L-cysteine + [acceptor protein]-L-lysine = [E2 ubiquitin-conjugating enzyme]-L-cysteine + N(6)-ubiquitinyl-[acceptor protein]-L-lysine.
  Location: Cytoplasm, cytoskeleton, microtubule organizing center, centrosome, centriolar satellite. Cytoplasm. Cell membrane
Member: E3 ubiquitin-protein ligase MIB2, gene Mib2, UniProt Q8R516, EC 2.3.2.27
  S-ubiquitinyl-[E2 ubiquitin-conjugating enzyme]-L-cysteine + [acceptor protein]-L-lysine = [E2 ubiquitin-conjugating enzyme]-L-cysteine + N(6)-ubiquitinyl-[acceptor protein]-L-lysine.
  Location: Cytoplasm. Endosome
Member: E3 ubiquitin-protein ligase MID2, gene Mid2, UniProt Q9QUS6, EC 2.3.2.27
  S-ubiquitinyl-[E2 ubiquitin-conjugating enzyme]-L-cysteine + [acceptor protein]-L-lysine = [E2 ubiquitin-conjugating enzyme]-L-cysteine + N(6)-ubiquitinyl-[acceptor protein]-L-lysine.
  Location: Cytoplasm. Cytoplasm, cytoskeleton
Member: E3 ubiquitin-protein ligase makorin-1, gene Mkrn1, UniProt Q9QXP6, EC 2.3.2.27
  S-ubiquitinyl-[E2 ubiquitin-conjugating enzyme]-L-cysteine + [acceptor protein]-L-lysine = [E2 ubiquitin-conjugating enzyme]-L-cysteine + N(6)-ubiquitinyl-[acceptor protein]-L-lysine.
Member: E3 ubiquitin-protein ligase makorin-2, gene Mkrn2, UniProt Q9ERV1, EC 2.3.2.27
  S-ubiquitinyl-[E2 ubiquitin-conjugating enzyme]-L-cysteine + [acceptor protein]-L-lysine = [E2 ubiquitin-conjugating enzyme]-L-cysteine + N(6)-ubiquitinyl-[acceptor protein]-L-lysine. PMID:28378844
  Location: Cytoplasm. Nucleus
Member: E3 ubiquitin-protein ligase makorin-3, gene Mkrn3, UniProt Q60764, EC 2.3.2.27
  S-ubiquitinyl-[E2 ubiquitin-conjugating enzyme]-L-cysteine + [acceptor protein]-L-lysine = [E2 ubiquitin-conjugating enzyme]-L-cysteine + N(6)-ubiquitinyl-[acceptor protein]-L-lysine.
  Location: Nucleus
Member: Modulator of smoothened protein, gene Mosmo, UniProt Q8C784
  Location: Cell projection, cilium membrane; Multi-pass membrane protein. Cell membrane; Multi-pass membrane protein
  Function: Component of the MMM ubiquitin ligase complex, a multiprotein complex that acts as a negative regulator of smoothened signaling pathway by mediating the ubiquitination and degradation of smoothened (SMO) in primary cilia (PubMed:29290584, PubMed:34486668, PubMed:42190653). Plays a role in sonic hedgehog (SHH)-induced spinal neural progenitor cells differentiation (PubMed:29290584).
  Evidence for the pathway: by similarity
Member: E3 ubiquitin-protein ligase MSL2, gene Msl2, UniProt Q69ZF8, EC 2.3.2.27
  S-ubiquitinyl-[E2 ubiquitin-conjugating enzyme]-L-cysteine + [acceptor protein]-L-lysine = [E2 ubiquitin-conjugating enzyme]-L-cysteine + N(6)-ubiquitinyl-[acceptor protein]-L-lysine. PMID:38030723
  Location: Nucleus. Chromosome
  Function: Non-catalytic component of the MSL histone acetyltransferase complex, a multiprotein complex that mediates the majority of histone H4 acetylation at 'Lys-16' (H4K16ac), an epigenetic mark that prevents chromatin compaction (PubMed:24842875). The MSL complex is required for chromosome stability and genome integrity by maintaining homeostatic levels of H4K16ac (By similarity). The MSL complex is also involved in gene dosage by promoting up-regulation of genes expressed by the X chromosome (By similarity). X up-regulation is required to compensate for autosomal biallelic expression (By similarity). The MSL complex also participates in gene dosage compensation by promoting expression of Tsix non-coding RNA (PubMed:24842875). MSL2 plays a key role in gene dosage by ensuring biallelic expression of a subset of dosage-sensitive genes, including many haploinsufficient genes (PubMed:38030723). Acts by promoting promoter-enhancer contacts, thereby preventing DNA methylation of one allele and creating a methylation-free environment for methylation-sensitive transcription factors such as SP1, KANSL1 and KANSL3 (PubMed:38030723). Also acts as an E3 ubiquitin ligase that promotes monoubiquitination of histone H2B at 'Lys-35' (H2BK34Ub), but not that of H2A (PubMed:38030723). This activity is greatly enhanced by heterodimerization with MSL1 (By similarity). H2B ubiquitination in turn stimulates histone H3 methylation at 'Lys-4' (H3K4me) and 'Lys-79' (H3K79me) and leads to gene activation, including that of HOXA9 and MEIS1 (By similarity).
  Evidence for the pathway: experimental (PMID:38030723)
Member: Mitochondrial ubiquitin ligase activator of NFKB 1, gene Mul1, UniProt Q8VCM5, EC 2.3.2.27
  S-ubiquitinyl-[E2 ubiquitin-conjugating enzyme]-L-cysteine + [acceptor protein]-L-lysine = [E2 ubiquitin-conjugating enzyme]-L-cysteine + N(6)-ubiquitinyl-[acceptor protein]-L-lysine.
  Location: Mitochondrion outer membrane; Multi-pass membrane protein. Peroxisome
  Evidence for the pathway: by similarity
Member: E3 ubiquitin-protein ligase MYCBP2, gene Mycbp2, UniProt Q7TPH6, EC 2.3.2.33
  [E2 ubiquitin-conjugating enzyme]-S-ubiquitinyl-L-cysteine + [acceptor protein]-L-threonine = [E2 ubiquitin-conjugating enzyme]-L-cysteine + [acceptor protein]-3-O-ubiquitinyl-L-threonine.
  Location: Nucleus. Cell projection, axon. Cytoplasm, cytoskeleton
  Function: Atypical E3 ubiquitin-protein ligase which specifically mediates ubiquitination of threonine and serine residues on target proteins, instead of ubiquitinating lysine residues (By similarity). Shows esterification activity towards both threonine and serine, with a preference for threonine, and acts via two essential catalytic cysteine residues that relay ubiquitin to its substrate via thioester intermediates (By similarity). Interacts with the E2 enzymes UBE2D1, UBE2D3, UBE2E1 and UBE2L3 (By similarity). Plays a key role in neural development, probably by mediating ubiquitination of threonine residues on target proteins (By similarity). Involved in different processes such as regulation of neurite outgrowth, synaptic growth, synaptogenesis and axon degeneration (PubMed:14729956, PubMed:17901218, PubMed:18031680). Required for the formation of major central nervous system axon tracts (PubMed:17901218, PubMed:18031680). Required for proper axon growth by regulating axon navigation and axon branching: acts by regulating the subcellular location and stability of MAP3K12/DLK (PubMed:18031680). Required for proper localization of retinogeniculate projections but not for eye-specific segregation (PubMed:19371781, PubMed:21324225). Regulates axon guidance in the olfactory system (PubMed:23525682). Involved in Wallerian axon degeneration, an evolutionarily conserved process that drives the loss of damaged axons: acts by promoting destabilization of NMNAT2, probably via ubiquitination of NMNAT2 (PubMed:23665224). Catalyzes ubiquitination of threonine and/or serine residues on NMNAT2, consequences of threonine and/or serine ubiquitination are however unknown (By similarity). Regulates the internalization of TRPV1 in peripheral sensory neurons (PubMed:21098484). May mediate ubiquitination and subsequent proteasomal degradation of TSC2/tuberin (By similarity). Independently of the E3 ubiquitin-protein ligase activity, also acts as a guanosine exchange factor (GEF) for RAN in neurons of dorsal root ganglia (PubMed:26304119). May function as a facilitator or regulator of transcriptional activation by MYC (By similarity). Acts in concert with HUWE1 to regulate the circadian clock gene expression by promoting the lithium-induced ubiquitination and degradation of NR1D1 (PubMed:20534529).
  Evidence for the pathway: by similarity
Member: E3 ubiquitin-protein ligase MYLIP, gene Mylip, UniProt Q8BM54, EC 2.3.2.27
  S-ubiquitinyl-[E2 ubiquitin-conjugating enzyme]-L-cysteine + [acceptor protein]-L-lysine = [E2 ubiquitin-conjugating enzyme]-L-cysteine + N(6)-ubiquitinyl-[acceptor protein]-L-lysine.
  Regulation: Can bind 1 iron ion per dimer. Iron binding seems to decrease LDLR degradation activity.
  Location: Cytoplasm. Cell membrane; Peripheral membrane protein
  Function: E3 ubiquitin-protein ligase that mediates ubiquitination and subsequent proteasomal degradation of myosin regulatory light chain (MRLC), LDLR, VLDLR and LRP8. Activity depends on E2 enzymes of the UBE2D family. Proteasomal degradation of MRLC leads to inhibit neurite outgrowth in presence of NGF by counteracting the stabilization of MRLC by saposin-like protein (CNPY2/MSAP) and reducing CNPY2-stimulated neurite outgrowth. Acts as a sterol-dependent inhibitor of cellular cholesterol uptake by mediating ubiquitination and subsequent degradation of LDLR.
Member: E3 ubiquitin-protein ligase NEDD4, gene Nedd4, UniProt P46935, EC 2.3.2.26
  S-ubiquitinyl-[E2 ubiquitin-conjugating enzyme]-L-cysteine + [acceptor protein]-L-lysine = [E2 ubiquitin-conjugating enzyme]-L-cysteine + N(6)-ubiquitinyl-[acceptor protein]-L-lysine.
  Regulation: Activated by NDFIP1- and NDFIP2-binding.
  Location: Cytoplasm. Nucleus. Cell membrane; Peripheral membrane protein
Member: E3 ubiquitin-protein ligase NEDD4-like, gene Nedd4l, UniProt Q8CFI0, EC 2.3.2.26, 2.3.2.36
  S-ubiquitinyl-[E2 ubiquitin-conjugating enzyme]-L-cysteine + [acceptor protein]-L-lysine = [E2 ubiquitin-conjugating enzyme]-L-cysteine + N(6)-ubiquitinyl-[acceptor protein]-L-lysine.
  [E2 ubiquitin-conjugating enzyme]-S-ubiquitinyl-L-cysteine + [acceptor protein]-L-cysteine = [E2 ubiquitin-conjugating enzyme]-L-cysteine + [acceptor protein]-S-ubiquitinyl-L-cysteine.
  Regulation: Activated by NDFIP1- and NDFIP2-binding.
  Location: Cytoplasm. Golgi apparatus. Endosome, multivesicular body
  Evidence for the pathway: curator inference
Member: E3 ubiquitin-protein ligase NEURL1, gene Neurl1, UniProt Q923S6, EC 2.3.2.27
  S-ubiquitinyl-[E2 ubiquitin-conjugating enzyme]-L-cysteine + [acceptor protein]-L-lysine = [E2 ubiquitin-conjugating enzyme]-L-cysteine + N(6)-ubiquitinyl-[acceptor protein]-L-lysine.
  Location: Cytoplasm, perinuclear region. Cell membrane; Peripheral membrane protein. Perikaryon. Cell projection, dendrite. Postsynaptic density
  Function: Plays a role in hippocampal-dependent synaptic plasticity, learning and memory. Involved in the formation of spines and functional synaptic contacts by modulating the translational activity of the cytoplasmic polyadenylation element-binding protein CPEB3. Promotes ubiquitination of CPEB3, and hence induces CPEB3-dependent mRNA translation activation of glutamate receptor GRIA1 and GRIA2. Can function as an E3 ubiquitin-protein ligase to activate monoubiquitination of JAG1 (in vitro), thereby regulating the Notch pathway. Acts as a tumor suppressor; inhibits malignant cell transformation of medulloblastoma (MB) cells by inhibiting the Notch signaling pathway.
Member: E3 ubiquitin-protein ligase NEURL1B, gene Neurl1b, UniProt Q0MW30, EC 2.3.2.27
  S-ubiquitinyl-[E2 ubiquitin-conjugating enzyme]-L-cysteine + [acceptor protein]-L-lysine = [E2 ubiquitin-conjugating enzyme]-L-cysteine + N(6)-ubiquitinyl-[acceptor protein]-L-lysine.
  Location: Cytoplasm
  Function: E3 ubiquitin-protein ligase involved in regulation of the Notch pathway through influencing the stability and activity of several Notch ligands.
Member: Neuralized-like protein 2, gene Neurl2, UniProt Q9D0S4
  Location: Cytoplasm
  Function: Plays an important role in the process of myofiber differentiation and maturation. Probable substrate-recognition component of a SCF-like ECS (Elongin BC-CUL2/5-SOCS-box protein) E3 ubiquitin-protein ligase complex, which mediates the ubiquitination of proteins. Probably contributes to catalysis through recognition and positioning of the substrate and the ubiquitin-conjugating enzyme. During myogenesis, controls the ubiquitination and degradation of the specific pool of CTNNB1/beta-catenin located at the sarcolemma.
Member: E3 ubiquitin-protein ligase NEURL3, gene Neurl3, UniProt Q8CJC5, EC 2.3.2.27
  S-ubiquitinyl-[E2 ubiquitin-conjugating enzyme]-L-cysteine + [acceptor protein]-L-lysine = [E2 ubiquitin-conjugating enzyme]-L-cysteine + N(6)-ubiquitinyl-[acceptor protein]-L-lysine.
  Location: Cytoplasm
  Function: E3 ubiquitin-protein ligase that plays a role in various biological processes such as lung development or innate immunity (PubMed:15936721, PubMed:35792897). Seems to utilize UBE2E1. Promotes innate antiviral response by catalyzing 'Lys-63'-linked ubiquitination of IRF7 (PubMed:35792897). Plays an essential role in TLR4-mediated activation of MAPK pathways by promoting 'Lys-48'-linked polyubiquitination of the phosphatase DUSP1/MKP1 (By similarity).
Member: E3 ubiquitin-protein ligase NHLRC1, gene Nhlrc1, UniProt Q8BR37, EC 2.3.2.27
  S-ubiquitinyl-[E2 ubiquitin-conjugating enzyme]-L-cysteine + [acceptor protein]-L-lysine = [E2 ubiquitin-conjugating enzyme]-L-cysteine + N(6)-ubiquitinyl-[acceptor protein]-L-lysine.
  Location: Endoplasmic reticulum. Nucleus
Member: Nitric oxide synthase-interacting protein, gene Nosip, UniProt Q9D6T0, EC 2.3.2.27
  S-ubiquitinyl-[E2 ubiquitin-conjugating enzyme]-L-cysteine + [acceptor protein]-L-lysine = [E2 ubiquitin-conjugating enzyme]-L-cysteine + N(6)-ubiquitinyl-[acceptor protein]-L-lysine.
  Location: Cytoplasm. Nucleus
Member: E3 ubiquitin-protein ligase PDZRN3, gene Pdzrn3, UniProt Q69ZS0, EC 2.3.2.27
  S-ubiquitinyl-[E2 ubiquitin-conjugating enzyme]-L-cysteine + [acceptor protein]-L-lysine = [E2 ubiquitin-conjugating enzyme]-L-cysteine + N(6)-ubiquitinyl-[acceptor protein]-L-lysine. PMID:17576800
  Location: Synapse. Cytoplasm
  Evidence for the pathway: experimental (PMID:17576800)
Member: E3 ubiquitin-protein ligase pellino homolog 1, gene Peli1, UniProt Q8C669, EC 2.3.2.27
  S-ubiquitinyl-[E2 ubiquitin-conjugating enzyme]-L-cysteine + [acceptor protein]-L-lysine = [E2 ubiquitin-conjugating enzyme]-L-cysteine + N(6)-ubiquitinyl-[acceptor protein]-L-lysine.
  Location: Chromosome
  Evidence for the pathway: experimental (PMID:29883609)
Member: E3 ubiquitin-protein ligase pellino homolog 2, gene Peli2, UniProt Q8BST6, EC 2.3.2.27
  S-ubiquitinyl-[E2 ubiquitin-conjugating enzyme]-L-cysteine + [acceptor protein]-L-lysine = [E2 ubiquitin-conjugating enzyme]-L-cysteine + N(6)-ubiquitinyl-[acceptor protein]-L-lysine.
  Function: E3 ubiquitin ligase catalyzing the covalent attachment of ubiquitin moieties onto substrate proteins (By similarity). Specifically recognizes and binds proteins phosphorylated on threonine residues (By similarity). Involved in the TLR and IL-1 signaling pathways via interaction with the complex containing IRAK kinases and TRAF6 (PubMed:12370331, PubMed:22669975). Mediates IL1B-induced IRAK1 'Lys-63'-linked polyubiquitination and possibly 'Lys-48'-linked ubiquitination (By similarity). Acts as a negative regulator of cGAS-STING signaling: recognizes and binds phosphorylated STING1 and mediates 'Lys-63'-linked polyubiquitination of TBK1, inhibiting cGAS-STING signaling, while simultaneously enhancing the STING1-dependent NF-kappa-B axis (By similarity). May be important for LPS- and IL1B-induced MAP3K7-dependent, but not MAP3K3-dependent, NF-kappa-B activation (By similarity). Can activate the MAP (mitogen activated protein) kinase pathway leading to activation of ELK1 (By similarity).
  Evidence for the pathway: by similarity
Member: E3 ubiquitin-protein ligase pellino homolog 3, gene Peli3, UniProt Q8BXR6, EC 2.3.2.27
  S-ubiquitinyl-[E2 ubiquitin-conjugating enzyme]-L-cysteine + [acceptor protein]-L-lysine = [E2 ubiquitin-conjugating enzyme]-L-cysteine + N(6)-ubiquitinyl-[acceptor protein]-L-lysine. PMID:23892723
  Function: E3 ubiquitin ligase catalyzing the covalent attachment of ubiquitin moieties onto substrate proteins (PubMed:23892723). Involved in the TLR and IL-1 signaling pathways via interaction with the complex containing IRAK kinases and TRAF6 (By similarity). Mediates 'Lys-63'-linked polyubiquitination of IRAK1. Can activate AP1/JUN and ELK1 (By similarity). Acts as a regulator of innate immunity by mediating 'Lys-63'-linked polyubiquitination of RIPK2 downstream of NOD1 and NOD2, thereby transforming RIPK2 into a scaffolding protein for downstream effectors, ultimately leading to activation of the NF-kappa-B and MAP kinases signaling (PubMed:23892723). Catalyzes 'Lys-63'-linked polyubiquitination of RIPK2 in parallel of XIAP (PubMed:23892723).
  Evidence for the pathway: experimental (PMID:23892723)
Member: Peroxisome biogenesis factor 10, gene Pex10, UniProt B1AUE5, EC 2.3.2.27
  S-ubiquitinyl-[E2 ubiquitin-conjugating enzyme]-L-cysteine + [acceptor protein]-L-lysine = [E2 ubiquitin-conjugating enzyme]-L-cysteine + N(6)-ubiquitinyl-[acceptor protein]-L-lysine.
  Regulation: The E3 ubiquitin-protein ligase activity is stimulated by PEX12.
  Location: Peroxisome membrane; Multi-pass membrane protein
  Function: E3 ubiquitin-protein ligase component of a retrotranslocation channel required for peroxisome organization by mediating export of the PEX5 receptor from peroxisomes to the cytosol, thereby promoting PEX5 recycling (By similarity). The retrotranslocation channel is composed of PEX2, PEX10 and PEX12; each subunit contributing transmembrane segments that coassemble into an open channel that specifically allows the passage of PEX5 through the peroxisomal membrane (By similarity). PEX10 also regulates PEX5 recycling by acting as a E3 ubiquitin-protein ligase (By similarity). When PEX5 recycling is compromised, PEX10 catalyzes polyubiquitination of PEX5 during its passage through the retrotranslocation channel, leading to its degradation (By similarity).
  Evidence for the pathway: by similarity
Member: Peroxisome assembly protein 12, gene Pex12, UniProt Q8VC48
  Location: Peroxisome membrane; Multi-pass membrane protein
  Function: Component of a retrotranslocation channel required for peroxisome organization by mediating export of the PEX5 receptor from peroxisomes to the cytosol, thereby promoting PEX5 recycling (By similarity). The retrotranslocation channel is composed of PEX2, PEX10 and PEX12; each subunit contributing transmembrane segments that coassemble into an open channel that specifically allows the passage of PEX5 through the peroxisomal membrane (By similarity). PEX12 also regulates PEX5 recycling by activating the E3 ubiquitin-protein ligase activity of PEX10 (By similarity). When PEX5 recycling is compromised, PEX12 stimulates PEX10-mediated polyubiquitination of PEX5, leading to its subsequent degradation (By similarity).
  Evidence for the pathway: by similarity
Member: Peroxisome biogenesis factor 2, gene Pex2, UniProt P55098, EC 2.3.2.27, 2.3.2.36
  [E2 ubiquitin-conjugating enzyme]-S-ubiquitinyl-L-cysteine + [acceptor protein]-L-cysteine = [E2 ubiquitin-conjugating enzyme]-L-cysteine + [acceptor protein]-S-ubiquitinyl-L-cysteine.
  S-ubiquitinyl-[E2 ubiquitin-conjugating enzyme]-L-cysteine + [acceptor protein]-L-lysine = [E2 ubiquitin-conjugating enzyme]-L-cysteine + N(6)-ubiquitinyl-[acceptor protein]-L-lysine.
  Location: Peroxisome membrane; Multi-pass membrane protein
  Evidence for the pathway: by similarity
Member: E3 ubiquitin-protein ligase PHF7, gene Phf7, UniProt Q9DAG9, EC 2.3.2.27
  S-ubiquitinyl-[E2 ubiquitin-conjugating enzyme]-L-cysteine + [acceptor protein]-L-lysine = [E2 ubiquitin-conjugating enzyme]-L-cysteine + N(6)-ubiquitinyl-[acceptor protein]-L-lysine. PMID:32726616, PMID:37993255
  Location: Nucleus
  Function: E3 ubiquitin-protein ligase which ubiquitinates histone H3 at 'Lys-14' (PubMed:32726616). Required for male fertility, via inhibition of SPOP-mediated BRDT degradation when in the presence of acetylated histone H4 in early condensing spermatids (PubMed:32726616). Stabilization of BRDT allows it to facilitate histone removal in early condensing spermatids and promote the progression of histone-to-protamine exchange (PubMed:32726616). Promotes the expression of steroidogenesis proteins in the testes, and as a result plays a role in maintaining testosterone levels and repressing osteoclastogenesis (PubMed:38430697). Promotes transcription of cardiac enhancer genes by facilitating binding of cardiac transcription factors such as MEF2C and GATA4 to target gene promoters (PubMed:33941892). Ubiquitinates histone H4 (By similarity). Ubiquitinates histone H2A and H3 as part of the nucleosome core particle (PubMed:37993255).
  Evidence for the pathway: experimental (PMID:32726616)
Member: E3 ubiquitin-protein ligase Praja-2, gene Pja2, UniProt Q80U04, EC 2.3.2.27
  S-ubiquitinyl-[E2 ubiquitin-conjugating enzyme]-L-cysteine + [acceptor protein]-L-lysine = [E2 ubiquitin-conjugating enzyme]-L-cysteine + N(6)-ubiquitinyl-[acceptor protein]-L-lysine.
  Location: Cytoplasm. Cell membrane. Endoplasmic reticulum membrane; Peripheral membrane protein. Golgi apparatus membrane; Peripheral membrane protein. Synapse. Postsynaptic density. Cytoplasm, cytoskeleton, microtubule organizing center, centrosome
  Function: Has E2-dependent E3 ubiquitin-protein ligase activity. Responsible for ubiquitination of cAMP-dependent protein kinase type I and type II-alpha/beta regulatory subunits and for targeting them for proteasomal degradation. Essential for PKA-mediated long-term memory processes. Through the ubiquitination of MFHAS1, positively regulates the TLR2 signaling pathway that leads to the activation of the downstream p38 and JNK MAP kinases and promotes the polarization of macrophages toward the pro-inflammatory M1 phenotype. Plays a role in ciliogenesis by ubiquitinating OFD1.
  Evidence for the pathway: by similarity
Member: RING-type E3 ubiquitin-protein ligase PPIL2, gene Ppil2, UniProt Q9D787, EC 2.3.2.27
  S-ubiquitinyl-[E2 ubiquitin-conjugating enzyme]-L-cysteine + [acceptor protein]-L-lysine = [E2 ubiquitin-conjugating enzyme]-L-cysteine + N(6)-ubiquitinyl-[acceptor protein]-L-lysine.
  Location: Nucleus
  Evidence for the pathway: by similarity
Member: E3 ubiquitin-protein ligase PPP1R11, gene Ppp1r11, UniProt Q8K1L5, EC 2.3.2.27
  S-ubiquitinyl-[E2 ubiquitin-conjugating enzyme]-L-cysteine + [acceptor protein]-L-lysine = [E2 ubiquitin-conjugating enzyme]-L-cysteine + N(6)-ubiquitinyl-[acceptor protein]-L-lysine.
  Evidence for the pathway: by similarity
Member: E3 ubiquitin-protein ligase parkin, gene Prkn, UniProt Q9WVS6, EC 2.3.2.31
  [E2 ubiquitin-conjugating enzyme]-S-ubiquitinyl-L-cysteine + [acceptor protein]-L-lysine = [E2 ubiquitin-conjugating enzyme]-L-cysteine + [acceptor protein]-N(6)-ubiquitinyl-L-lysine.
  Regulation: In the autoinhibited state the side chain of Phe-462 inserts into a hydrophobic groove in RING-0, occluding the ubiquitin acceptor site Cys-430, whereas the REP repressor element binds RING-1 and blocks its E2-binding site. Activation of PRKN requires 2 steps: (1) phosphorylation at Ser-65 by PINK1 and (2) binding to phosphorylated ubiquitin, leading to unlock repression of the catalytic Cys-430 by the RING-0 region via an allosteric mechanism and converting PRKN to its fully-active form. According to another report, phosphorylation at Ser-65 by PINK1 is not essential for activation and only binding to phosphorylated ubiquitin is essential to unlock repression. In addition, ISG15 conjugation positively regulates its ubiquitin E3 ligase activity by suppressing the intramolecular interaction that maintains its autoinhibited conformation.
  Location: Cytoplasm, cytosol. Nucleus. Endoplasmic reticulum. Mitochondrion. Mitochondrion outer membrane. Cell projection, neuron projection. Postsynaptic density. Presynapse
Member: Pre-mRNA-processing factor 19, gene Prpf19, UniProt Q99KP6, EC 2.3.2.27
  S-ubiquitinyl-[E2 ubiquitin-conjugating enzyme]-L-cysteine + [acceptor protein]-L-lysine = [E2 ubiquitin-conjugating enzyme]-L-cysteine + N(6)-ubiquitinyl-[acceptor protein]-L-lysine.
  Location: [Isoform 1]: Nucleus. Nucleus, nucleoplasm. Cytoplasm, cytoskeleton, spindle. Cytoplasm. Lipid droplet. [Isoform 2]: Cytoplasm. Nucleus
  Evidence for the pathway: by similarity
Member: Ras-related protein Rab-40B, gene Rab40b, UniProt Q8VHP8, EC 3.6.5.2
  GTP + H2O => GDP + phosphate + H(+) [RHEA:19669]
  Cofactors: Mg(2+)
  Regulation: Regulated by guanine nucleotide exchange factors (GEFs) which promote the exchange of bound GDP for free GTP. Regulated by GTPase activating proteins (GAPs) which increase the GTP hydrolysis activity. Inhibited by GDP dissociation inhibitors (GDIs).
  Location: Cell membrane; Lipid-anchor; Cytoplasmic side. Cytoplasm, cytosol. Cell projection, lamellipodium membrane. Cell projection, ruffle
Member: Ras-related protein Rab-40C, gene Rab40c, UniProt Q8VHQ4, EC 3.6.5.2
  GTP + H2O => GDP + phosphate + H(+) [RHEA:19669]
  Cofactors: Mg(2+)
  Regulation: Regulated by guanine nucleotide exchange factors (GEFs) which promote the exchange of bound GDP for free GTP. Regulated by GTPase activating proteins (GAPs) including DAB2IP, which increase the GTP hydrolysis activity. Inhibited by GDP dissociation inhibitors (GDIs).
  Location: Cell membrane; Lipid-anchor; Cytoplasmic side. Cytoplasm, cytosol. Golgi apparatus membrane
Member: E3 ubiquitin-protein ligase RAD18, gene Rad18, UniProt Q9QXK2, EC 2.3.2.27
  S-ubiquitinyl-[E2 ubiquitin-conjugating enzyme]-L-cysteine + [acceptor protein]-L-lysine = [E2 ubiquitin-conjugating enzyme]-L-cysteine + N(6)-ubiquitinyl-[acceptor protein]-L-lysine.
  Location: Nucleus. Cytoplasm, cytoskeleton, microtubule organizing center, centrosome
  Function: E3 ubiquitin-protein ligase involved in postreplication repair of UV-damaged DNA. Postreplication repair functions in gap-filling of a daughter strand on replication of damaged DNA. Associates to the E2 ubiquitin conjugating enzyme UBE2B to form the UBE2B-RAD18 ubiquitin ligase complex involved in mono-ubiquitination of DNA-associated PCNA on 'Lys-164'. Has ssDNA binding activity.
Member: E3 ubiquitin-protein ligase RBBP6, gene Rbbp6, UniProt P97868, EC 2.3.2.27
  S-ubiquitinyl-[E2 ubiquitin-conjugating enzyme]-L-cysteine + [acceptor protein]-L-lysine = [E2 ubiquitin-conjugating enzyme]-L-cysteine + N(6)-ubiquitinyl-[acceptor protein]-L-lysine.
  Location: Nucleus, nucleolus. Chromosome. Cytoplasm, cytoskeleton, microtubule organizing center, centrosome
